# SO1578 regulon

Organism: Shewanella loihica PV-4
Source: RegPrecise 3
Regulator type: Transcription factor
Regulation mode: repressor
Size: 2 genes in 2 operons
Method: comparative genomics reconstruction; positions are relative to the first gene's start codon

Regulated operons:
Operon SO1578
  Sites: TTAACTGAACGCTCGTTTAG at -101 (score 5.6); ATAACTGAACGTTCGGTCAA at -66 (score 6.1)
  SO1578 (Shew_2729): Transcriptional regulator, TetR family
Operon SO1577
  Sites: TTGACCGAACGTTCAGTTAT at -114 (score 6.1); CTAAACGAGCGTTCAGTTAA at -79 (score 5.6)
  SO1577 (Shew_2730): Glutathione S-transferase (EC 2.5.1.18)

Biological process: Glutathione metabolism
Regulator family: TetR
Regulator locus tag: Shew_2729
Regulog: SO1578 - Shewanellaceae
